One subsystem of iCHOv1, a genome-scale metabolic model of Cricetulus griseus: 2 reactions and 3 genes.

reaction | equation | compartment | EC | gene rule | PMID
Xylose reductase | NADP+ + Xylitol => H+ + NADPH + D-Xylose | cytosol | 1.1.1.307, 1.1.1.21 | Akr1b1 or Akr1b8 | -
D-xylose:NADP+ 1-oxidoreductase | NADP+ + D-Xylose => H+ + NADPH + D-Xylonolactone | cytosol | 1.1.1.179 | Dhdh | -

Genes: Dhdh, Akr1b1, Akr1b8

Subsystem: PENTOSE AND GLUCURONATE INTERCONVERSIONS